Relations of Homo sapiens FXYD7 in Comparative Toxicogenomics Database, through Pathway Commons
Pathway Commons computed the links between genes from records about chemicals. Many just mean that two genes share a chemical or a treatment in the cited papers.

FXYD7 has its expression controlled by NOG [PMID 27188386].
FXYD7 is affected by 17beta-estradiol [PMID 31614463]; N-methyl-4-phenylpyridinium [PMID 24810058]; Resveratrol [PMID 23557933]; aldehyde [PMID 25014914]; benzo[a]pyrene [PMID 27901495]; butanal [PMID 26079696]; dorsomorphin [PMID 27188386]; entinostat [PMID 26272509, 27188386]; ethylparaben [PMID 37690743]; fonofos [PMID 22847954]; parathion [PMID 22847954]; pentanal [PMID 26079696]; propanal [PMID 26079696]; terbufos [PMID 22847954]; valproic acid [PMID 25979313, 28001369, 29154799].